atoh1a (ZFIN:ZDB-GENE-990415-17)
Organism: Danio rerio
Type: Gene Ontology causal activity model

Annotated activities:
- atoh1a has chromatin binding [direct assay: PMID 25568117]
- atoh1a acts causally upstream of or within inner ear receptor cell development [genetic interaction: PMID 20025865]
- atoh1a acts causally upstream of or within posterior lateral line neuromast hair cell differentiation [mutant phenotype: PMID 16678150]
- atoh1a acts causally upstream of or within posterior lateral line neuromast development [mutant phenotype: PMID 18599504]
- atoh1a acts causally upstream of or within inner ear development [mutant phenotype: PMID 17035528]
- atoh1a acts causally upstream of or within auditory receptor cell fate determination [mutant phenotype: PMID 11287207]
- atoh1a acts causally upstream of or within neuromast hair cell development [mutant phenotype: PMID 21084119]
- atoh1a acts causally upstream of or within neuromast development [mutant phenotype: PMID 17166920]
- atoh1a acts causally upstream of or within inner ear auditory receptor cell differentiation [genetic interaction: PMID 17166920]